RHEA:18877: inositol 3-methyltransferase

Enzyme classification: EC 2.1.1.39, inositol 3-methyltransferase
Equation: myo-inositol + S-adenosyl-L-methionine = 1D-3-O-methyl-myo-inositol + S-adenosyl-L-homocysteine + H(+)
Left side:
- myo-inositol: CHEBI:17268; formula C6H12O6, charge 0; SMILES O[C@H]1[C@H](O)[C@@H](O)[C@H](O)[C@@H](O)[C@H]1O
- S-adenosyl-L-methionine [S-adenosyl-L-methionine zwitterion]: CHEBI:59789; formula C15H23N6O5S, charge 1; SMILES C[S+](CC[C@H]([NH3+])C(=O)[O-])C[C@H]1O[C@@H](n2cnc3c(N)ncnc32)[C@H](O)[C@@H]1O
Right side:
- 1D-3-O-methyl-myo-inositol: CHEBI:28310; formula C7H14O6, charge 0; SMILES CO[C@@H]1[C@@H](O)[C@H](O)[C@@H](O)[C@H](O)[C@@H]1O
- S-adenosyl-L-homocysteine [S-adenosyl-L-homocysteine zwitterion]: CHEBI:57856; formula C14H20N6O5S, charge 0; SMILES Nc1ncnc2c1ncn2[C@@H]1O[C@H](CSCC[C@H]([NH3+])C(=O)[O-])[C@@H](O)[C@H]1O
- H(+) [hydron]: CHEBI:15378; formula H, charge 1; SMILES [H+]
Reaction SMILES (left to right): O[C@H]1[C@H](O)[C@@H](O)[C@H](O)[C@@H](O)[C@H]1O.C[S+](CC[C@H]([NH3+])C(=O)[O-])C[C@H]1O[C@@H](N2C=NC3=C2N=CN=C3N)[C@H](O)[C@@H]1O>>CO[C@@H]1[C@@H](O)[C@H](O)[C@@H](O)[C@H](O)[C@@H]1O.NC1=NC=NC2=C1N=CN2[C@@H]1O[C@H](CSCC[C@H]([NH3+])C(=O)[O-])[C@@H](O)[C@H]1O.[H+]
Status: approved, chemically balanced.
Gene Ontology function: GO:0030740 inositol 3-methyltransferase activity
Cross-references: MetaCyc MYO-INOSITOL-1-O-METHYLTRANSFERASE-RXN; KEGG R01189

Literature: PMID:5362621
